# JDP2 (Jun dimerization protein 2)

Organism: Homo sapiens
Source: TRRUST v2
Content: regulatory links found by sentence-based text mining and checked by hand

Repressed targets (2):
- ATF3 (activating transcription factor 3): PMID 22989952, 19233874
- DDIT3 (DNA damage inducible transcript 3): PMID 18396163
